Riboflavin
Homo sapiens, Comparative Toxicogenomics Database, MeSH D012256

Riboflavin affects the expression of:
- ASPM, BIRC5, CCNB1, KIF23 (PMID 20848206)
- DDIT3, GSR, PLAGL1 (PMID 16109485)

Riboflavin results in increased expression of protein:
- BAX, MYC, TP53 (PMID 12654180)

Riboflavin results in decreased expression of protein:
- BCL2 (PMID 12654180)

Riboflavin results in increased expression of mRNA:
- PPARGC1A (PMID 23056435)

Interactions in context:
- [Folic Acid co-treated with Riboflavin co-treated with Vitamin B 6 co-treated with Vitamin B 12] results in decreased expression of CRP protein (PMID 16517955)
- [Vitamin E co-treated with Ascorbic Acid co-treated with Folic Acid co-treated with Riboflavin co-treated with Vitamin B 6 co-treated with Vitamin B 12] results in decreased expression of CRP protein (PMID 16517955)
- [Ubiquinone co-treated with Niacin co-treated with Riboflavin] promotes the reaction [Tamoxifen results in decreased expression of CXCL8 protein] (PMID 17516992)
- [Ubiquinone co-treated with Niacin co-treated with Riboflavin] promotes the reaction [Tamoxifen results in decreased expression of IL1B protein] (PMID 17516992)
- [Ubiquinone co-treated with Niacin co-treated with Riboflavin] promotes the reaction [Tamoxifen results in decreased expression of IL6 protein] (PMID 17516992)
- Riboflavin inhibits the reaction [IYD protein results in increased metabolism of Monoiodotyrosine] (PMID 33352258)
- MTHFR gene polymorphism affects the susceptibility to Riboflavin (PMID 17303386)
- [Niacin co-treated with Ubiquinone co-treated with Riboflavin] results in increased expression of PARP1 protein (PMID 18377693)
- [Ubiquinone co-treated with Niacin co-treated with Riboflavin] promotes the reaction [Tamoxifen results in decreased expression of TNF protein] (PMID 17516992)

Effects on cell and tissue processes:
- Riboflavin results in increased apoptotic DNA fragmentation, in Stomach, Cell Line, Tumor (PMID 12654180)
- Riboflavin results in increased apoptotic process, in Stomach, Cell Line, Tumor (PMID 12654180)
- Riboflavin affects cell cycle, in Duodenum (PMID 20848206)
- Riboflavin affects cell cycle, in Hep G2 Cells (PMID 16109485)
- Riboflavin results in decreased cell cycle, in Stomach, Cell Line, Tumor (PMID 12654180)
- Riboflavin results in decreased cell population proliferation, in Stomach, Cell Line, Tumor (PMID 12654180)
- Riboflavin results in increased cellular response to UV-A, in Foreskin, Keratinocytes, Cell Line, Transformed (PMID 25431849)
- [Riboflavin results in increased cellular response to UV-A] which results in increased positive regulation of cell death, in Foreskin, Keratinocytes, Cell Line, Transformed (PMID 25431849)
- Riboflavin affects DNA catabolic process, in Hep G2 Cells (PMID 16109485)
- Riboflavin affects mitotic cell cycle, in Colon, Cells, Cultured (PMID 20848206)
- [shuanghuang shengbai affects pteridine metabolic process] which affects the abundance of Riboflavin, in Lung, Cell Line, Tumor (PMID 36933457)
- [epigallocatechin gallate affects regulation of cellular metabolic process] which results in decreased abundance of Riboflavin, in HT29 Cells (PMID 32512070)
- Riboflavin affects response to oxidative stress, in Hep G2 Cells (PMID 16109485)
- [[Omeprazole results in increased susceptibility to Cisplatin] which affects riboflavin metabolic process] which affects the abundance of Riboflavin, in A549 Cells (PMID 35447140)
